One subsystem of iAM_Pc455, a genome-scale metabolic model of Plasmodium cynomolgi strain B: 4 reactions and 4 genes.
The model file names no subsystems; reactions are grouped by the subsystem or pathway that their identifiers have in BiGG, VMH, KEGG or MetaCyc, so a group may be only a fragment of its pathway.

1. L-Cysteate:2-oxoglutarate aminotransferase, EC 2.6.1.1
   L-Cysteate + 2-Oxoglutarate ⇌ 3-Sulfopyruvate + L-Glutamate  (cytosol)
   Genes: PCYB_042570
   KEGG R02433; MetaNetX MNXR95161

2. 3-sulfino-alanine transaminase (irreversible), EC 2.6.1.1
   3-Sulfino-L-alanine + 2-Oxoglutarate + H+ ⇌ 3-Sulfinopyruvate + L-Glutamate  (cytosol)
   Genes: PCYB_042570
   MetaNetX MNXR94980

3. 3-Mercaptolactate:NAD+ oxidoreductase irreversible, EC 1.1.1.27
   H+ + Mercaptopyruvate + NADH ⇌ 3-Mercaptolactate + NAD+  (cytosol)
   Genes: PCYB_113900 or PCYB_123790
   MetaNetX MNXR101419

4. 3-mercaptopyruvate sulfurtransferase, EC 2.8.1.2
   Hydrogen cyanide + Mercaptopyruvate → H+ + Pyruvate + Thiocyanate  (cytosol)
   Genes: PCYB_131500
   Rhea 21741, 21740; KEGG R03106; MetaNetX MNXR138585

Genes: PCYB_042570, PCYB_113900, PCYB_123790, PCYB_131500

Subsystem: Cysteine Metabolism